starch degradation locus of Bacteroides cellulosilyticus (PUL0540)

Experimentally studied polysaccharide utilization locus (dbCAN-PUL).
Substrate: starch
Direction: degradation
Organism: Bacteroides cellulosilyticus
Genome: CP012801.1, 2988996-3000925
Loci: BcellWH2_02435-BcellWH2_02440
Evidence: RNA-Seq
PMID: 23976882
CAZyme families: GH13,GH97
Paper: Effects of diet on resource utilization by a model human gut microbiota containing Bacteroides cellulosilyticus WH2, a symbiont with an extensive glycobiome. 23976882, PLoS Biol. 2013;11(8):e1001637. doi: 10.1371/journal.pbio.1001637. Epub 2013 Aug 20.

The human gut microbiota is an important metabolic organ, yet little is known about how its individual species interact, establish dominant positions, and respond to changes in environmental factors such as diet. In this study, gnotobiotic mice were colonized with an artificial microbiota comprising 12 sequenced human gut bacterial species and fed oscillating diets of disparate composition. Rapid, reproducible, and reversible changes in the structure of this assemblage were observed. Time-series microbial RNA-Seq analyses revealed staggered functional responses to diet shifts throughout the assemblage that were heavily focused on carbohydrate and amino acid metabolism. High-resolution shotgun metaproteomics confirmed many of these responses at a protein level. One member, Bacteroides cellulosilyticus WH2, proved exceptionally fit regardless of diet. Its genome encoded more carbohydrate active enzymes than any previously sequenced member of the Bacteroidetes. Transcriptional profiling indicated that B. cellulosilyticus WH2 is an adaptive forager that tailors its versatile carbohydrate utilization strategy to available dietary polysaccharides, with a strong emphasis on plant-derived xylans abundant in dietary staples like cereal grains. Two highly expressed, diet-specific polysaccharide utilization loci (PULs) in B. cellulosilyticus WH2 were identified, one with characteristics of xylan utilization systems. Introduction of a B. cellulosilyticus WH2 library comprising >90,000 isogenic transposon mutants into gnotobiotic mice, along with the other artificial community members, confirmed that these loci represent critical diet-specific fitness determinants. Carbohydrates that trigger dramatic increases in expression of these two loci and many of the organism's 111 other predicted PULs were identified by RNA-Seq during in vitro growth on 31 distinct carbohydrate substrates, allowing us to better interpret in vivo RNA-Seq and proteomics data. These results offer insight into how gut microbes adapt to dietary perturbations at both a community level and from the perspective of a well-adapted symbiont with exceptional saccharolytic capabilities, and illustrate the value of artificial communities.

Genes in order:

BcellWH2_02435, 1-2145 (-): CAZyme, GH97
BcellWH2_02436 (nplT_2), 2489-3814 (-): CAZyme, GH13
BcellWH2_02437 (nplT_3), 3816-5159 (-): CAZyme, GH13
BcellWH2_02438, 5323-7002 (-): hypothetical protein
BcellWH2_02439, 7021-8817 (-): signal transduction protein, TPR_2
BcellWH2_02440, 8952-11930 (-): transporter, TC 1.B.14.6.1